chlorotonil A biosynthetic gene cluster from Sorangium cellulosum (MIBiG BGC0001299)

Organism: Sorangium cellulosum (NCBI taxon 56)
Biosynthetic class: PKS
Locus: KT368180.1
Annotation: completeness unknown, quality questionable.

Compounds
chlorotonil A: C26H32Cl2O4, 478.1678 Da; SMILES [H][C@@]12CC(C)=C[C@@H](C)[C@@]1([H])[C@]1([H])C(=O)C(Cl)(Cl)C(=O)[C@H](C)C(=O)O[C@@H](C)\C=C\C=C/[C@@H](C)[C@]1([H])C=C2; bioactivity: antibacterial, antifungal; database ids npatlas:NPA05497

Genes, in cluster order
ctoF (ALD83694.1; 275 aa, + strand): SAM-dependent methyltransferase. predicted role: biosynthetic, additional
ALD83695.1 (254 aa, + strand): hypothetical protein
ALD83696.1 (405 aa, + strand): ABC transporter permease
ALD83697.1 (410 aa, + strand): ABC transporter permease
ALD83698.1 (231 aa, + strand): ABC transporter ATP binding protein. predicted role: transport
ALD83699.1 (411 aa, + strand): hypothetical protein
ctoA (ALD83700.1; 624 aa, + strand): FAD dependent halogenase. predicted role: biosynthetic, additional; domains DAO
ctoB (ALD83701.1; 1153 aa, + strand): tandem AT-AT-ER domain protein. predicted role: biosynthetic; domain order PKS_AT - PKS_AT
ctoC (ALD83702.1; 6271 aa, + strand): tAT polyketide synthase. predicted role: biosynthetic; domain order PKS_KS(Trans-AT-KS) - PKS_DHt - PKS_KR - PKS_PP - PKS_KS(Trans-AT-KS) - Trans-AT_docking - PKS_DH2 - PKS_KR - PP-binding - PKS_KS(Trans-AT-KS) - PKS_PP - Trans-AT_docking - PKS_DH2 - PKS_KR - cMT - PKS_PP - PKS_KS(Trans-AT-KS) - Trans-AT_docking - PKS_DH2
ctoD (ALD83703.1; 7601 aa, + strand): tAT polyketide synthase. predicted role: biosynthetic; domain order PKS_KR - PKS_PP - PKS_KS(Trans-AT-KS) - Trans-AT_docking - PKS_DH2 - PKS_KR - PKS_PP - PKS_KS(Trans-AT-KS) - PP-binding - Trans-AT_docking - PKS_DH2 - PKS_KR - cMT - PKS_PP - PKS_ER - PKS_KS(Trans-AT-KS) - Trans-AT_docking - PKS_DH2 - PKS_KR - cMT - PKS_PP - PKS_KS(Trans-AT-KS) - Trans-AT_docking - PKS_DH2
ctoE (ALD83704.1; 2590 aa, + strand): tAT polyketide synthase. predicted role: biosynthetic; domain order PKS_KR - PP-binding - PKS_KS(Trans-AT-KS) - PKS_PP - Trans-AT_docking - ACP - PKS_KS(Trans-AT-KS) - Trans-AT_docking - PP-binding - Thioesterase
ALD83705.1 (265 aa, + strand): ATP binding protein. predicted role: transport
ALD83706.1 (233 aa, + strand): putative ABC transporter
ALD83707.1 (235 aa, + strand): putative ABC transporter
ALD83708.1 (196 aa, + strand): esterase. predicted role: biosynthetic, additional; domains PF00561
ALD83709.1 (275 aa, + strand): LuxR family transcriptional regulator. predicted role: regulatory
ALD83710.1 (218 aa, + strand): hypothetical protein
ALD83711.1 (559 aa, + strand): hypothetical protein
ALD83712.1 (260 aa, + strand): hypothetical protein

References: PMID 26348978